cyclopamine
Mus musculus, Comparative Toxicogenomics Database, MeSH C000541

Cyclopamine results in increased expression of mRNA:
- Abhd12, Abhd4, Abhd6, Cnr1, Dagla, Faah, MGL (PMID 33168583)
- Csnk2a1, Lrp1, Mark2, Rps27a (PMID 39714734)

Cyclopamine results in decreased expression of mRNA:
- Dlx1, Gad2, Nkx2-1, Shh (PMID 20865013)
- Ptch2, Ubc (PMID 39714734)
- Gli1 (PMID 20179202)

Cyclopamine results in increased expression of protein:
- Akt1, Crebbp, Hnf1a, Ppm1l, Tgfbr2 (PMID 39714734)
- Cnr1 (PMID 33168583)

Cyclopamine results in decreased expression of protein:
- Ccne1, Mki67 (PMID 22923130)
- Gli1 (PMID 20395211)

Interactions in context:
- cyclopamine inhibits the reaction [[Oxygen deficiency co-treated with Glucose deficiency] results in increased expression of BCL2 mRNA] (PMID 27481074)
- cyclopamine inhibits the reaction [polydatin promotes the reaction [[Oxygen deficiency co-treated with Glucose deficiency] results in increased expression of BCL2 mRNA]] (PMID 27481074)
- cyclopamine inhibits the reaction [polydatin inhibits the reaction [[Oxygen deficiency co-treated with Glucose deficiency] results in decreased activity of CAT protein]] (PMID 27481074)
- cyclopamine promotes the reaction [[Oxygen deficiency co-treated with Glucose deficiency] results in decreased activity of CAT protein] (PMID 27481074)
- cyclopamine inhibits the reaction [[Oxygen deficiency co-treated with Glucose deficiency] results in increased expression of CCND1 mRNA] (PMID 27481074)
- cyclopamine inhibits the reaction [polydatin promotes the reaction [[Oxygen deficiency co-treated with Glucose deficiency] results in increased expression of CCND1 mRNA]] (PMID 27481074)
- cyclopamine inhibits the reaction [[Oxygen deficiency co-treated with Glucose deficiency] results in increased expression of CCND2 mRNA] (PMID 27481074)
- cyclopamine inhibits the reaction [polydatin promotes the reaction [[Oxygen deficiency co-treated with Glucose deficiency] results in increased expression of CCND2 mRNA]] (PMID 27481074)
- cyclopamine inhibits the reaction [[Oxygen deficiency co-treated with Glucose deficiency] results in increased expression of GLI1 mRNA] (PMID 27481074)
- cyclopamine inhibits the reaction [[Oxygen deficiency co-treated with Glucose deficiency] results in increased localization of GLI1 protein] (PMID 27481074)
- cyclopamine inhibits the reaction [polydatin promotes the reaction [[Oxygen deficiency co-treated with Glucose deficiency] results in increased expression of GLI1 mRNA]] (PMID 27481074)
- cyclopamine inhibits the reaction [polydatin promotes the reaction [[Oxygen deficiency co-treated with Glucose deficiency] results in increased localization of GLI1 protein]] (PMID 27481074)
- cyclopamine inhibits the reaction [SAG compound results in increased expression of GLI1 mRNA] (PMID 22923130)
- cyclopamine inhibits the reaction [SHH protein results in increased expression of GLI1 mRNA] (PMID 20395211, 20434536)
- IGFBP6 mutant form results in increased susceptibility to cyclopamine (PMID 22923130)
- cyclopamine inhibits the reaction [[Oxygen deficiency co-treated with Glucose deficiency] results in increased expression of PTCH1 protein] (PMID 27481074)
- cyclopamine inhibits the reaction [[Oxygen deficiency co-treated with Glucose deficiency] results in increased expression of SMO protein] (PMID 27481074)

Effects on cell and tissue processes:
- cyclopamine inhibits the reaction [polydatin inhibits the reaction [[Oxygen deficiency co-treated with Glucose deficiency] results in increased apoptotic process]], in Kidney Tubules, Epithelial Cells, Cells, Cultured (PMID 27481074)
- cyclopamine promotes the reaction [[Oxygen deficiency co-treated with Glucose deficiency] results in increased apoptotic process], in Kidney Tubules, Epithelial Cells, Cells, Cultured (PMID 27481074)
- cyclopamine results in increased apoptotic process, in Lung, Cell Line, Tumor (PMID 22923130)
- cyclopamine affects arachidonic acid metabolic process, in Neurons (PMID 33168583)
- [cyclopamine affects arachidonic acid metabolic process] which results in increased abundance of glyceryl 2-arachidonate, in Neurons (PMID 33168583)
- cyclopamine results in decreased cell population proliferation, in Lung, Cell Line, Tumor (PMID 22923130)
- cyclopamine inhibits the reaction [polydatin inhibits the reaction [[Oxygen deficiency co-treated with Glucose deficiency] results in decreased glutathione biosynthetic process]], in Kidney Tubules, Epithelial Cells, Cells, Cultured (PMID 27481074)
- cyclopamine promotes the reaction [[Oxygen deficiency co-treated with Glucose deficiency] results in decreased glutathione biosynthetic process], in Kidney Tubules, Epithelial Cells, Cells, Cultured (PMID 27481074)
- cyclopamine inhibits the reaction [polydatin inhibits the reaction [[Oxygen deficiency co-treated with Glucose deficiency] results in decreased glutathione peroxidase activity]], in Kidney Tubules, Epithelial Cells, Cells, Cultured (PMID 27481074)
- cyclopamine promotes the reaction [[Oxygen deficiency co-treated with Glucose deficiency] results in decreased glutathione peroxidase activity], in Kidney Tubules, Epithelial Cells, Cells, Cultured (PMID 27481074)
- cyclopamine inhibits the reaction [polydatin inhibits the reaction [[Oxygen deficiency co-treated with Glucose deficiency] results in decreased glutathione transferase activity]], in Kidney Tubules, Epithelial Cells, Cells, Cultured (PMID 27481074)
- cyclopamine promotes the reaction [[Oxygen deficiency co-treated with Glucose deficiency] results in decreased glutathione transferase activity], in Kidney Tubules, Epithelial Cells, Cells, Cultured (PMID 27481074)
- cyclopamine inhibits the reaction [polydatin inhibits the reaction [[Oxygen deficiency co-treated with Glucose deficiency] results in increased lipid catabolic process]], in Kidney Tubules, Epithelial Cells, Cells, Cultured (PMID 27481074)
- cyclopamine promotes the reaction [[Oxygen deficiency co-treated with Glucose deficiency] results in increased lipid catabolic process], in Kidney Tubules, Epithelial Cells, Cells, Cultured (PMID 27481074)
- cyclopamine affects N-acylethanolamine metabolic process, in Neural Stem Cells (PMID 33168583)
- [cyclopamine affects N-acylethanolamine metabolic process] which results in increased abundance of anandamide, in Neural Stem Cells (PMID 33168583)
- [cyclopamine affects N-acylethanolamine metabolic process] which results in increased abundance of oleoylethanolamide, in Neural Stem Cells (PMID 33168583)
- [cyclopamine affects N-acylethanolamine metabolic process] which results in increased abundance of palmidrol, in Neural Stem Cells (PMID 33168583)
- cyclopamine results in increased neuron differentiation, in Embryonic Stem Cells (PMID 33168583)
- [cyclopamine results in increased neuron differentiation] which results in increased abundance of anandamide, in Neural Stem Cells (PMID 33168583)
- [cyclopamine results in increased neuron differentiation] which results in increased abundance of glyceryl 2-arachidonate, in Neurons (PMID 33168583)
- [cyclopamine results in increased neuron differentiation] which results in increased abundance of oleoylethanolamide, in Neural Stem Cells (PMID 33168583)
- [cyclopamine results in increased neuron differentiation] which results in increased abundance of palmidrol, in Neural Stem Cells (PMID 33168583)
- cyclopamine results in decreased positive regulation of smoothened signaling pathway, in Fibroblasts, Cell Line (PMID 20434536)
- cyclopamine inhibits the reaction [polydatin inhibits the reaction [[Oxygen deficiency co-treated with Glucose deficiency] results in decreased superoxide dismutase activity]], in Kidney Tubules, Epithelial Cells, Cells, Cultured (PMID 27481074)
- cyclopamine promotes the reaction [[Oxygen deficiency co-treated with Glucose deficiency] results in decreased superoxide dismutase activity], in Kidney Tubules, Epithelial Cells, Cells, Cultured (PMID 27481074)
